Reaction: 2,5-dioxopiperazine + H2O = glycylglycine
Mass and charge balanced.
Compounds:
- 2,5-dioxopiperazine (MNXM4783; chebi:16535), C4H6N2O2, charge 0, SMILES O=C1CNC(=O)CN1
- H2O (WATER; mnx:WATER), H2O, charge 0, SMILES [H]O[H]
- glycylglycine (MNXM727715; chebi:356445), C4H8N2O3, charge 0, SMILES [NH3+]CC(=O)NCC(=O)[O-]

The same reaction in each source database:
- KEGG: 2,5-Dioxopiperazine + H2O <=> Glycylglycine
- MetaCyc: H2O + 2,5-dioxopiperazine = glycyl-glycine
- Rhea: 2,5-dioxopiperazine + H2O = glycylglycine
- ModelSEED: H2O + Diketopiperazine = Glycylglycine

Names: 2,5-dioxopiperazine amidohydrolase; 2,5-Dioxopiperazine amidohydrolase; 2,5-dioxopiperazine hydrolase; R03810; cyclo(Gly-Gly) hydrolase; cyclo(glycylglycine) hydrolase
EC numbers: 3.5.2.13 (2,5-dioxopiperazine hydrolase)
Source identifiers: KEGG R03810, MetaCyc 25-DIOXOPIPERAZINE-HYDROLASE-RXN, Rhea 21808, ModelSEED rxn02700
MetaNetX MNXR108444
